Hypoxia in inhibiting dendritic cells by VEGF signaling in tumor microenvironments: mechanism and application
Role of hypoxia in inhibiting dendritic cells by VEGF signaling in tumor microenvironments: mechanism and application. Ziying Han, et al. Am J Cancer Res. 2021;11(8):3777-3793. PMC8414384, F2

Three VEGF/VEGFR signaling pathways involved in DC regulation. VEGFR1, VEGFR2, and NRPs can bind to different VEGF subtypes. The VEGFR1 pathway inhibits cell maturation by promoting the binding between I-κB and NF-κB in the early phase. VEGFR2 can impair cell migration by activating RhoA/ROCK and increasing phosphorylated (P)-cofilin levels. VEGFR2 may also participate in the ERK1/2 signaling pathway, resulting in abnormal cell differentiation and decreased DC numbers. NRP1 influences both NF-κB and ERK1/2 signaling pathways associated with Toll-like receptors.

Text mining of the figure suggests these Homo sapiens genes: VEGFB, VEGFA, NRP1, VEGFC, MYD88, RHOA
